Regulon: NrtR regulon
Species: Streptomyces coelicolor A3(2)
Database: RegPrecise 3
Biological process: NAD biosynthesis
Effector: Adenosine diphosphate ribose
Regulator family: NrtR
Regulator locus tag: SCO1767, SCO5817
Regulog: NrtR - Streptomycetaceae
Regulator type: Transcription factor
Regulation mode: repressor
Size: 4 genes in 2 operons
Method: comparative genomics reconstruction; positions are relative to the first gene's start codon

Regulated operons:
- nrtR1-draG-PF10127. Site: TTATAGTCGCAGTGACTATTA at -36 (score 6.4). Genes: nrtR1 (SCO1767): Nudix-related transcriptional regulator NrtR; draG (SCO1766): NrtR-regulated ADP-ribosyl-glycohydrolase DraG; PF10127 (SCO1765): Nucleotidyltransferase, predicted.
- nadE. Site: ATTGCGTCGTTCTGACGATTA at 41 (score 4.4). Genes: nadE (SCO2238): NAD synthetase (EC 6.3.1.5).
